3-(1H-indol-3-yl)propanoate:electron-transfer flavoprotein 2,3-oxidoreductase
KEGG reaction R12536

Equation:
3-(1H-Indol-3-yl)propanoate + Electron-transferring flavoprotein <=> 3-Indoleacrylate + Reduced electron-transferring flavoprotein

Compounds:
* Electron-transferring flavoprotein (C04253)
* Reduced electron-transferring flavoprotein (C04570)
* 3-Indoleacrylate (C21283, C11H9NO2)
* 3-(1H-Indol-3-yl)propanoate (C22236, C11H11NO2)

Substrate-product pairs:
* 3-Indoleacrylate / 3-(1H-Indol-3-yl)propanoate (RC00669)

Enzymes:
* 3-(aryl)acrylate reductase (EC 1.3.8.15)

Cross-references:
* RHEA: 60107
